Regulon: NrdR regulon
Species: Roseobacter sp. MED193
Database: RegPrecise 3
Biological process: Deoxyribonucleotide biosynthesis
Effector: Deoxyribonucleotides
Regulator family: NrdR
Regulator locus tag: MED193_08498
Regulog: NrdR - Rhodobacterales
Regulator type: Transcription factor
Regulation mode: repressor
Size: 1 genes in 1 operons
Method: comparative genomics reconstruction; positions are relative to the first gene's start codon

Regulated operons:
- nrdJ. Site: CCACAATATCTAGTTG at -204 (score 4.9). Genes: nrdJ (MED193_03787): Ribonucleotide reductase of class II (coenzyme B12-dependent) (EC 1.17.4.1).
